Reaction: S-adenosyl-L-methionine:L-histidine-[translation elongation factor 2] 2-[(3S)-3-amino-3-carboxypropyl]transferase
KEGG reaction R10455

Equation:
S-Adenosyl-L-methionine + L-Histidine-[translation elongation factor 2] <=> 5'-Methylthioadenosine + Peptide 2-(3-carboxy-3-aminopropyl)-L-histidine

Compounds:
* S-Adenosyl-L-methionine (C00019, C15H22N6O5S)
* 5'-Methylthioadenosine (C00170, C11H15N5O3S)
* Peptide 2-(3-carboxy-3-aminopropyl)-L-histidine (C04441, C11H15N5O4R2)
* L-Histidine-[translation elongation factor 2] (C20663, C7H8N4O2R2)

Substrate-product pairs:
* S-Adenosyl-L-methionine / 5'-Methylthioadenosine (RC00021)
* Peptide 2-(3-carboxy-3-aminopropyl)-L-histidine / L-Histidine-[translation elongation factor 2] (RC03180)

Enzymes:
* 2-(3-amino-3-carboxypropyl)histidine synthase (EC 2.5.1.108)

Orthologs:
* 2-(3-amino-3-carboxypropyl)histidine synthase (DPH1, dph2, K07561): human DPH1; budding yeast DPH1; Arabidopsis AT5G62030

Cross-references:
* RHEA: 36786
